Text mining of the figure suggests these Homo sapiens genes: PAK1, COL1A2, PTEN

Caption: Signalling pathways initiated by miRNAs and TGF-β in diabetic nephropathy. The TGF-β signalling pathway is responsible for the induction of ECM matrix protein expression. This process is positively up-regulated through the activity of miR-192 which acts to negatively regulate E-box repressors (ZEB1 and ZEB2) and Smad-interacting protein 1 (SIP 1),which are responsible for down regulating the expression of induced extracellular matrix proteins during diabetic nephropathy. TGF-β regulates the expression of miR-216a and miR-217 through the down-regulation of phosphatase and tensin (PTEN) by AKT kinase. Fibronectin expression is increased through the down-regulation of p21-activated kinase (PAK1) and superoxide dismutase (MnSOD) by miR377a.
Paper: The Role of MicroRNAs in Kidney Disease. Sydwell Mukhadi, et al. Noncoding RNA. 2015 Dec;1(3):192-221. PMC5932548, Figure 3
Pathway figure: Signalling pathways initiated by miRNAs and TGFB in diabetic nephropathy
